MNXR196785: reaction in the MetaNetX namespace

Reaction: D-glucose + cyanidin 3-O-(6"-O-malyl-beta-D-glucoside) = cyanidin 3-O-beta-D-glucoside + 1-O-malyl-beta-D-glucose
Mass and charge balanced.
EC numbers: 2.3.1

The same reaction in each source database:
- MetaCyc RXN-14443: cyanidin-3-O-beta-D-glucoside + 1-O-malyl-beta-D-glucose => CPD-15284 + D-glucopyranose
